Metabolic interventions suggested by OptForce for increasing production of octanoic acid (C8) in E
Engineering of E. coli inherent fatty acid biosynthesis capacity to increase octanoic acid production. Zaigao Tan, et al. Biotechnol Biofuels. 2018;11:87. PMC5879999, F1

Metabolic interventions suggested by OptForce for increasing production of octanoic acid (C8) in E. coli. The figure on left shows the reaction-level manipulations in E. coli central and fatty acid metabolism as suggested by OptForce for overproduction of octanoic acid. Reactions in green are suggested up-regulations (in fatty acid synthesis), while those in red are suggested removals (i.e., in β-oxidation degradation, fumarase, and in the acetate formation pathway). The mapping between reaction-level manipulations to their targeted genes is shown on right. Specifically, 3OAS80, 3-oxy-acyl-ACP synthase encoded by fabB or fabF; 3OAR80, 3-oxo-acyl-ACP reductase encoded by fabG; 3HOAD80, 3-hydroxy-acyl dehydratase encoded by fabZ; ACOAD3, acyl-CoA dehydrogenase encoded by fadE; ECOAH3, enoyl-CoA hydratase encoded by fadB; HACD3, 3-hydroxyacyl-CoA dehydrogenase encoded by fadB; KAT3, 3-ketoacyl-CoA thiolase encoded by fadA; FUM, fumarase encoded by fumA and fumC; ACK, acetate kinase encoded by ackA; PTA, phosphate acetyltransferase encoded by pta

Automatic matches of the figure's words to Homo sapiens gene names (unchecked): HACD3, CIT, MAL, FADD
